Quinupramine (INN)
KEGG drug D07336

Properties
Formula: C21H24N2
Exact mass: 304.1939
Mol weight: 304.43

Efficacy
Antidepressant

Interactions
Drug interaction

Class
Neuropsychiatric agent
DG01730  Non-selective monoamine reuptake inhibitor
DG01728  Tricyclic antidepressant

Classification
Anatomical Therapeutic Chemical (ATC) classification > N NERVOUS SYSTEM > N06 PSYCHOANALEPTICS > N06A ANTIDEPRESSANTS > N06AA Non-selective monoamine reuptake inhibitors > N06AA23 Quinupramine
Drug groups > Neuropsychiatric agent > DG01730  Non-selective monoamine reuptake inhibitor
Drug groups > Neuropsychiatric agent > DG01728  Tricyclic antidepressant

Comment
ATC code: N06AA23

Cross-references
CAS: 31721-17-2
PubChem: 51091673
LigandBox: D07336
NIKKAJI: J20.064F
